Reaction: CMP + Sialyl T antigen = CMP-N-acetylneuraminate + Thomsen-Friedenreich antigen
Not balanced or not checked.
Compounds:
- CMP (MNXM1103302; chebi:60377), C9H12N3O8P, charge -2, SMILES NC1=NC(=O)N([C@@H]2O[C@H](COP(=O)([O-])[O-])[C@@H](O)[C@H]2O)C=C1
- Sialyl T antigen (MNXM734036; keggG:G00026)
- CMP-N-acetylneuraminate (MNXM728327; keggG:G10616)
- Thomsen-Friedenreich antigen (MNXM730675; keggG:G00024)

The same reaction in each source database:
- KEGG: CMP-N-acetylneuraminate + Thomsen-Friedenreich antigen <=> CMP + Sialyl T antigen

Names: beta-galactoside alpha-2,3-sialyltransferase
EC numbers: 2.4.3.4 (beta-galactoside alpha-2,3-sialyltransferase)
Source identifiers: KEGG R05913
MetaNetX MNXR148826
